Reaction: UDP-N-acetyl-D-glucosamine + [Protein]-L-serine <=> UDP + G12573
KEGG reaction R09304

## Equation
UDP-N-acetyl-D-glucosamine + [Protein]-L-serine <=> UDP + G12573

## Compounds
[Protein]-L-serine (C02189, C4H6N2O3R2)

## Pathways
Other types of O-glycan biosynthesis (map00514)

## Enzymes
protein O-GlcNAc transferase (EC 2.4.1.255)

## Orthologs
protein O-GlcNAc transferase (OGT, K09667): human OGT; Arabidopsis SEC, SPY
EGF domain-specific O-GlcNAc transferase (EOGT, K18134): human EOGT

## Comment
Same as: R09676
